Reaction: Digalactosyl-diacylglycerol(14:0/16:0) + 1,2-dihexadecanoyl-sn-glycerol = 1,2-Diacyl-3-O-galactosyl-sn-glycerol(14:0/16:0) + 1,2-Diacyl-3-beta-D-galactosyl-sn-glycerol (n-C16)
Not balanced or not checked.
Compounds:
- Digalactosyl-diacylglycerol(14:0/16:0) (MNXM1092838; biggM:dgdg140160)
- 1,2-dihexadecanoyl-sn-glycerol (MNXM3132; chebi:82929), C35H68O5, charge 0, SMILES CCCCCCCCCCCCCCCC(=O)OC[C@H](CO)OC(=O)CCCCCCCCCCCCCCC
- 1,2-Diacyl-3-O-galactosyl-sn-glycerol(14:0/16:0) (MNXM1093362; biggM:mgdg140160)
- 1,2-Diacyl-3-beta-D-galactosyl-sn-glycerol (n-C16) (MNXM146470; biggM:mgdg160)

The same reaction in each source database:
- BiGG: 1,2-Diacyl-sn-glycerol (dihexadecanoyl, n-C16:0) + Digalactosyl-diacylglycerol(14:0/16:0) = 1,2-Diacyl-3-beta-D-galactosyl-sn-glycerol (n-C16) + 1,2-Diacyl-3-O-galactosyl-sn-glycerol(14:0/16:0)

Names: Galactolipid galactosyltransferase(14:0/16:0)

Source identifiers: BiGG GGGT_MYRS_PALM_4_c
MetaNetX MNXR157679
